A KEGG ortholog group

Name of this ortholog: hydrogenase-4 transcriptional activator
KEGG ortholog K12146
Symbol: hyfR

[Genes in model organisms]
  Escherichia coli K-12 MG1655: hyfR
